A KEGG ortholog group

Pathways:
  cGMP-PKG signaling pathway (map04022)
  cAMP signaling pathway (map04024)
  Chemokine signaling pathway (map04062)
  Sphingolipid signaling pathway (map04071)
  Vascular smooth muscle contraction (map04270)
  TGF-beta signaling pathway (map04350)
  Axon guidance (map04360)
  Focal adhesion (map04510)
  Cadherin signaling (map04519)
  Adherens junction (map04520)
  Tight junction (map04530)
  Platelet activation (map04611)
  Leukocyte transendothelial migration (map04670)
  Regulation of actin cytoskeleton (map04810)
  Oxytocin signaling pathway (map04921)
  Pathogenic Escherichia coli infection (map05130)
  Shigellosis (map05131)
  Yersinia infection (map05135)
  Human cytomegalovirus infection (map05163)
  Pathways in cancer (map05200)
  Proteoglycans in cancer (map05205)
  MicroRNAs in cancer (map05206)

Functional classification:
  KEGG Orthology (KO) > Brite Hierarchies > Protein families: metabolism > Protein kinases
  KEGG Orthology (KO) > Brite Hierarchies > Protein families: genetic information processing > Chromosome and associated proteins
  Enzymes > 2. Transferases > 2.7  Transferring phosphorus-containing groups > 2.7.11  Protein-serine/threonine kinases > 2.7.11.39  ROCK-subfamily protein kinase
  Protein kinases > Serine/threonine kinases: AGC group > DMPK family [OT]
  Chromosome and associated proteins > Eukaryotic type > Centrosome formation proteins > Kinases and associated factors

This ortholog is Rho-associated protein kinase 1.
KEGG ortholog K04514
Symbol: ROCK1
EC: 2.7.11.39

Genes in model organisms:
  Homo sapiens (human): ROCK1, ROCK2
  Mus musculus (house mouse): Rock1
  Drosophila melanogaster (fruit fly): Rok
  Caenorhabditis elegans (nematode): let-502
  Rattus norvegicus (rat): Rock1
  Danio rerio (zebrafish): rock1

References:
  Ferretti R et al. Morgana/chp-1, a ROCK inhibitor involved in centrosome duplication and tumorigenesis. Dev Cell 18:486-95 (2010) doi:10.1016/j.devcel.2009.12.020
  Ishizaki T et al. The small GTP-binding protein Rho binds to and activates a 160 kDa Ser/Thr protein kinase homologous to myotonic dystrophy kinase. EMBO J 15:1885-93 (1996) PMID:8617235
  Ohashi K et al. Rho-associated kinase ROCK activates LIM-kinase 1 by phosphorylation at threonine 508 within the activation loop. J Biol Chem 275:3577-82 (2000) doi:10.1074/jbc.275.5.3577
  Winter CG et al. Drosophila Rho-associated kinase (Drok) links Frizzled-mediated planar cell polarity signaling to the actin cytoskeleton. Cell 105:81-91 (2001) doi:10.1016/s0092-8674(01)00298-7
